RPS11: innate immunity interactions
Curated in InnateDB. Organism: Homo sapiens.

- APP interacts with RPS11 (physical association). protein array, PMID 21832049
- RNF2 interacts with RPS11 (physical association). anti bait coimmunoprecipitation, epithelial cell, prostate gland, PMID 24457600; affinity chromatography technology, PMID 24457600